Organism: Arabidopsis thaliana
Source: AraCyc PMN 17

Reaction steps:
1. ADP + a reduced thioredoxin => dADP + an oxidized thioredoxin + H2O (EC 1.17.4.1)
   enzyme: ribonucleoside-diphosphate reductase, encoded by AT5G40942.1
   enzyme: ADP reductase, encoded by AT3G23580.1
2. ATP + dADP => ADP + dATP (EC 2.7.4.6)
   enzyme: dADP kinase, encoded by AT4G09320.1

Genes (9): RNR2B, RNR2A, NDPK1, RNR1, AT4G23900, AT1G17410, AT4G23895, NDPK3, NDPK2

Pathway name: adenosine deoxyribonucleotides de novo biosynthesis I

Identifier: PWY-7227
Pathway class: Adenosine Deoxyribonucleotide De Novo Biosynthesis
Part of: superpathway of adenosine nucleotides de novo biosynthesis I (from IMP and L-aspartate); superpathway of purine nucleotides de novo biosynthesis I
Linked pathways: ADP -> adenosine ribonucleotides de novo biosynthesis

Summary:
Supporting evidence for this pathway in Arabidopsis thaliana col: This pathway is on the list of Ubiquitous Plant Pathways (UPP) that was generated for the COMET project, which includes pathways that are thought to be present in all or most land plants. All UPP pathways are automatically imported into databases regardless of Pathologic predictions. Summary from MetaCyc: Once ADP is formed (see adenosine ribonucleotides de novo biosynthesis) it can be converted to the deoxy form, dADP (dADP), by the enzyme ribonucleoside diphosphate reductase. The enzyme can only accept ribonucleoside diphosphates, and is inacative with the mono- or triphosphate forms. dADP is phosphorylated to the DNA precursor dATP (dATP) by the broad-substrate range nucleoside diphosphate kinase.
